Regulon: ArgR regulon
Organism: Chlorobium limicola DSM 245
Source: RegPrecise 3
Regulator type: Transcription factor
Regulation mode: repressor (activator)
Size: 7 genes in 1 operons
Method: comparative genomics reconstruction; positions are relative to the first gene's start codon
Biological process: Arginine biosynthesis
Effector: Arginine
Regulator family: ArgR
Regulator locus tag: Clim_1249
Regulog: ArgR - Chlorobiales

Regulated operons:
Operon argC-argJ-argB-argF-argR-argG-argH
  Site: TGAATATATATTCA at -151 (score 5.6)
  argC (Clim_1245): N-acetyl-gamma-glutamyl-phosphate reductase (EC 1.2.1.38)
  argJ (Clim_1246): Glutamate N-acetyltransferase (EC 2.3.1.35) / N-acetylglutamate synthase (EC 2.3.1.1)
  argB (Clim_1247): Acetylglutamate kinase (EC 2.7.2.8)
  argF (Clim_1248): Ornithine carbamoyltransferase (EC 2.1.3.3)
  argR (Clim_1249): Arginine metabolism transcriptional regulator ArgR, ArgR family
  argG (Clim_1250): Argininosuccinate synthase (EC 6.3.4.5)
  argH (Clim_1251): Argininosuccinate lyase (EC 4.3.2.1)
